Mx2 (MGI:MGI:97244)
GO-CAM causal activity model. Organism: Mus musculus.

Annotated activities:
- Mx2 has GTP binding [author statement supported by traceable reference: PMID 11932237]
- Mx2 has GTPase activity [author statement supported by traceable reference: PMID 11932237]
- Mx2 acts causally upstream of or within innate immune response [author statement supported by traceable reference: PMID 11932237]
- Mx2 acts causally upstream of or within response to virus [author statement supported by traceable reference: PMID 11932237]
- Mx2 acts causally upstream of or within response to bacterium [expression pattern: PMID 23012479]
Other statements:
- Mx2 (located in cytoplasm) [author statement supported by traceable reference: PMID 11932237]